Organism: Synechocystis sp. (strain PCC 6714) (Aphanocapsa sp. (strain PCC 6714))

Member: sn-1 oleoyl-lipid 12-desaturase, gene desA, UniProt Q55230, EC 1.14.19.45
  a 1-[(9Z)-octadecenoyl]-2-acyl-glycerolipid + 2 reduced [2Fe-2S]-[ferredoxin] + O2 + 2 H(+) => a 1-[(9Z,12Z)-octadecdienoyl]-2-acyl-glycerolipid + 2 oxidized [2Fe-2S]-[ferredoxin] + 2 H2O [RHEA:46776] PMID:8155883
  Cofactors: Fe(2+)
  Location: Membrane; Multi-pass membrane protein
  Function: Desaturase involved in fatty acid biosynthesis (PubMed:8155883). Introduces a double bond at carbon 12 of oleoyl groups (18:1) attached to the sn-1 position of the glycerol moiety of membrane glycerolipids (PubMed:8155883). Can also efficiently catalyze the desaturation of palmitoleic acid (16:1) in vitro (PubMed:8155883).
  Evidence for the pathway: experimental (PMID:8155883)

Pathway: polyunsaturated fatty acid biosynthesis (lipid metabolism) in Synechocystis sp. (strain PCC 6714) (Aphanocapsa sp. (strain PCC 6714)).
